Reaction: H+ + NADPH + O2 + Liquiritigenin <-> H2O + NADP+ + 2,7,4'-Trihydroxyisoflavanone (SABIO-RK)

Glycyrrhiza echinata: 2-hydroxyisoflavanone synthase (EC 1.14.14.87), CYP93C2 (Q9SXS3). Source: Key amino acid residues required for aryl migration catalysed by the cytochrome P450 2-hydroxyisoflavanone synthase (PMID 12207646).
  - H+ + Liquiritigenin + NADPH + O2 => 2,7,4'-Trihydroxyisoflavanone + NADP+ + H2O
  - O2 + Liquiritigenin + H+ + NADPH => 2,7,4'-Trihydroxyisoflavanone + NADP+ + H2O